# ATP-dependent RNA helicase DHX8/PRP22
KEGG ortholog K12818
Symbol: DHX8, PRP22
EC: 5.6.2.6

Pathways:
  Spliceosome (map03040)

Functional classification:
  KEGG Orthology (KO) > Brite Hierarchies > Protein families: genetic information processing > Spliceosome
  Enzymes > 5. Isomerases > 5.6  Isomerases altering macromolecular conformation > 5.6.2  Enzymes altering nucleic acid conformation > 5.6.2.6  RNA 3'-5' helicase
  Spliceosome > Complex C > Other components > Step II factors

Genes in model organisms:
  Homo sapiens (human): DHX8
  Mus musculus (house mouse): Dhx8
  Drosophila melanogaster (fruit fly): pea
  Caenorhabditis elegans (nematode): mog-5
  Saccharomyces cerevisiae (budding yeast): PRP22
  Arabidopsis thaliana (thale cress): AT1G26370, AT1G27900, AT3G26560, AT4G01020, AT5G10370
  Rattus norvegicus (rat): Dhx8
  Danio rerio (zebrafish): dhx8
  Schizosaccharomyces pombe (fission yeast): prp22
  Oryza sativa japonica (Japanese rice): 136351103, 4329095, 4340375, 4343939, 4350353

Cross-references:
  COG: COG1643
  GO: 0034458

References:
  Ohno M and Shimura Y. A human RNA helicase-like protein, HRH1, facilitates nuclear export of spliced mRNA by releasing the RNA from the spliceosome. Genes Dev 10:997-1007 (1996) PMID:8608946
